Transport  Extracellular in Lactiplantibacillus plantarum WCFS1
Subsystem of OptFlux repository model iBT721, a genome-scale metabolic model of Lactiplantibacillus plantarum WCFS1. It holds 14 reactions and 29 genes.

- Choline [extra_organism] + H [extra_organism] ⇌ Choline [cytosol] + H [cytosol]. choline transport inout via proton symport, encoded by lp_3324.
- H [extra_organism] + D Lactate [extra_organism] ⇌ H [cytosol] + D Lactate [cytosol]. D lactate transport via proton symport, encoded by lp_1814.
- L Fucose [extra_organism] + H [extra_organism] ⇌ L Fucose [cytosol] + H [cytosol]. L fucose transport via proton symport, encoded by lp_0498.
- Phosphoenolpyruvate [cytosol] + Galactitol [extra_organism] → Galactitol 1 phosphate [cytosol] + Pyruvate [cytosol]. Galactitol transport via PEPPyr PTS, encoded by ((lp_3599 and lp_3600 and lp_3601) or (lp_3546 and lp_3547 and lp_3548)) and lp_1273 and lp_1274.
- ATP [cytosol] + H2O [cytosol] + L Isoleucine [extra_organism] → ADP [cytosol] + H [cytosol] + L Isoleucine [cytosol] + Phosphate [cytosol]. L isoleucine transport via ABC system, encoded by lp_2981 and lp_2982 and lp_2983 and lp_2984 and lp_2985.
- ATP [cytosol] + H2O [cytosol] + L Leucine [extra_organism] → ADP [cytosol] + H [cytosol] + L Leucine [cytosol] + Phosphate [cytosol]. L leucine transport via ABC system, encoded by lp_2981 and lp_2982 and lp_2983 and lp_2984 and lp_2985.
- H [extra_organism] + L Lysine [extra_organism] → H [cytosol] + L Lysine [cytosol]. L lysine transport inout via proton symport, encoded by lp_1008.
- H [extra_organism] + L Lactate [extra_organism] ⇌ H [cytosol] + L Lactate [cytosol]. L lactate reversible transport via proton symport, encoded by lp_1814.
- H [extra_organism] + Melibiose [extra_organism] → H [cytosol] + Melibiose [cytosol]. melibiose transport in via symport, encoded by lp_3486.
- ATP [cytosol] + H2O [cytosol] + Putrescine [extra_organism] → ADP [cytosol] + H [cytosol] + Phosphate [cytosol] + Putrescine [cytosol]. putrescine transport via ABC system (EC 3.6.3.31), encoded by lp_0318 and lp_0317 and lp_0316 and lp_0315.
- Phosphoenolpyruvate [cytosol] + D Sorbitol [extra_organism] → Pyruvate [cytosol] + D Sorbitol 6 phosphate [cytosol]. D sorbitol transport via PEPPyr PTS, encoded by ((lp_3652 and lp_3653 and lp_3654) or (lp_3618 and lp_3619 and lp_3620)) and lp_1273 and lp_1274.
- H [extra_organism] + L Serine [extra_organism] ⇌ H [cytosol] + L Serine [cytosol]. L serine transport inout via proton symport, encoded by lp_0502.
- ATP [cytosol] + H2O [cytosol] + Spermidine [extra_organism] → ADP [cytosol] + H [cytosol] + Phosphate [cytosol] + Spermidine [cytosol]. spermidine transport via ABC system (EC 3.6.3.31), encoded by lp_0318 and lp_0317 and lp_0316 and lp_0315.
- ATP [cytosol] + H2O [cytosol] + L Valine [extra_organism] → ADP [cytosol] + H [cytosol] + Phosphate [cytosol] + L Valine [cytosol]. L valine transport via ABC system, encoded by lp_2981 and lp_2982 and lp_2983 and lp_2984 and lp_2985.